EC 1.1.1.385: dihydroanticapsin dehydrogenase (BRENDA)
Reaction: L-dihydroanticapsin + NAD+ = L-anticapsin + NADH + H+
Class: Oxidoreductases > Acting on the CH-OH group of donors > With NAD+ or NADP+ as acceptor
Synonyms: BacC, BSU37720, ywfD
MetaCyc pathways: bacilysin biosynthesis
BRENDA pathways: bacilysin biosynthesis

Protein in Bacillus subtilis: bacC (P39640) [Parker 2013]
Natural substrates and products in Bacillus subtilis: (1R,2S,5R,6S)-dihydroanticapsin + NAD+ -> (1R,2S,6R)-anticapsin + NADH + H+ ((1R,2S,5R,6S)-dihydroanticapsin i.e. 3-[(1R,2S,5R,6S)-5-hydroxy-7-oxabicyclo[4.1.0]hept-2-yl]-L-alanine. The enzyme is involved in the biosynthesis of the dipeptide antibiotic bacilysin; product: (1R,2S,6R)-anticapsin i.e. 3-[(1R,2S,6R)-5-oxo-7-oxabicyclo[4.1.0]hept-2-yl]-L-alanine) [Parker 2013]
Substrates and products in Bacillus subtilis: (1R,2S,5R,6S)-dihydroanticapsin + NAD+ -> (1R,2S,6R)-anticapsin + NADH + H+ ((1R,2S,5R,6S)-dihydroanticapsin i.e. 3-[(1R,2S,5R,6S)-5-hydroxy-7-oxabicyclo[4.1.0]hept-2-yl]-L-alanine. Exogenous enzyme is added into crude DELTAbacC extracts and dihydroanticapsin transformation is analyzed by LC-MS. Wild-type extract contains a significant amount of bacilysin and a minor amount of anticapsin, but the DELTA extract does not possess a detectable amount of either. However, the DELTAbacC extract contains accumulated amounts of masses corresponding to dihydroanticapsin and dihydrobacilysin, which contain the intact epoxide but possess a C7-hydroxyl moiety in place of the C7-ketone found in mature anticapsin and bacilysin. This finding is consistent with the assignment of the enzyme (BacC) as the dehydrogenase used to oxidize the C7-hydroxyl and strongly suggests that the enzyme (BacC) oxidation occurs sometime after the epoxidation of the cyclohexenol double bond. When the DELTAbacC extract is exposed to the enzyme (BacC) the C7-hydroxyl of hydroanticapsin is oxidized to generate anticapsin. The enzyme (BacC) has no oxidation activity on the dihydrobacilysin dipeptide; product: (1R,2S,6R)-anticapsin i.e. 3-[(1R,2S,6R)-5-oxo-7-oxabicyclo[4.1.0]hept-2-yl]-L-alanine) [Parker 2013]; (2S,4S,7R)-tetrahydrotyrosine + NAD+ -> 3-[(1S)-4-oxocyclohex-2-en-1-yl]-L-alanine + NADH + H+ ((2S,4S,7R)-tetrahydrotyrosine is a surrogate substrate for the enzyme, because currently there is no route for purifying dihydroanticapsin (with the epoxide intact) from DELTAbacC strain extracts. No activity with (2S,4R,7R)-tetrahydrotyrosine) [Parker 2013]
Function in Bacillus subtilis: malfunction (dihydroanticapsin and dihydrobacilysin accumulate in extracts of a DELTAbacC strain and are processed to anticapsin and then bacilysin upon addition of BacC and BacD, respectively) [Parker 2013]; metabolism (the enzyme is involved in the biosynthesis of the dipeptide antibiotic bacilysin) [Parker 2013]
Cloning in Bacillus subtilis: overexpression in Escherichia coli with an N-terminal His6tag [Parker 2013]
Names used in Bacillus subtilis: BacC [Parker 2013]; BSU37720 (locus name) [Parker 2013]; ywfD [Parker 2013]

Protein in Bacillus subtilis 168: bacC (P39640) [Parker 2013]
Natural substrates and products in Bacillus subtilis 168: (1R,2S,5R,6S)-dihydroanticapsin + NAD+ -> (1R,2S,6R)-anticapsin + NADH + H+ ((1R,2S,5R,6S)-dihydroanticapsin i.e. 3-[(1R,2S,5R,6S)-5-hydroxy-7-oxabicyclo[4.1.0]hept-2-yl]-L-alanine. The enzyme is involved in the biosynthesis of the dipeptide antibiotic bacilysin; product: (1R,2S,6R)-anticapsin i.e. 3-[(1R,2S,6R)-5-oxo-7-oxabicyclo[4.1.0]hept-2-yl]-L-alanine) [Parker 2013]
Substrates and products in Bacillus subtilis 168: (1R,2S,5R,6S)-dihydroanticapsin + NAD+ -> (1R,2S,6R)-anticapsin + NADH + H+ ((1R,2S,5R,6S)-dihydroanticapsin i.e. 3-[(1R,2S,5R,6S)-5-hydroxy-7-oxabicyclo[4.1.0]hept-2-yl]-L-alanine. Exogenous enzyme is added into crude DELTAbacC extracts and dihydroanticapsin transformation is analyzed by LC-MS. Wild-type extract contains a significant amount of bacilysin and a minor amount of anticapsin, but the DELTA extract does not possess a detectable amount of either. However, the DELTAbacC extract contains accumulated amounts of masses corresponding to dihydroanticapsin and dihydrobacilysin, which contain the intact epoxide but possess a C7-hydroxyl moiety in place of the C7-ketone found in mature anticapsin and bacilysin. This finding is consistent with the assignment of the enzyme (BacC) as the dehydrogenase used to oxidize the C7-hydroxyl and strongly suggests that the enzyme (BacC) oxidation occurs sometime after the epoxidation of the cyclohexenol double bond. When the DELTAbacC extract is exposed to the enzyme (BacC) the C7-hydroxyl of hydroanticapsin is oxidized to generate anticapsin. The enzyme (BacC) has no oxidation activity on the dihydrobacilysin dipeptide; product: (1R,2S,6R)-anticapsin i.e. 3-[(1R,2S,6R)-5-oxo-7-oxabicyclo[4.1.0]hept-2-yl]-L-alanine) [Parker 2013]; (2S,4S,7R)-tetrahydrotyrosine + NAD+ -> 3-[(1S)-4-oxocyclohex-2-en-1-yl]-L-alanine + NADH + H+ ((2S,4S,7R)-tetrahydrotyrosine is a surrogate substrate for the enzyme, because currently there is no route for purifying dihydroanticapsin (with the epoxide intact) from DELTAbacC strain extracts. No activity with (2S,4R,7R)-tetrahydrotyrosine) [Parker 2013]

References:
[Parker 2013] Parker, J.B.; Walsh, C.T. Action and timing of BacC and BacD in the late stages of biosynthesis of the dipeptide antibiotic bacilysin (2013), Biochemistry, 52, 889-901.